EC 2.7.7.1: nicotinamide-nucleotide adenylyltransferase (BRENDA) (part 4 of 5)
Reaction: ATP + nicotinamide ribonucleotide = diphosphate + NAD+

Orsomando, G.; Cialabrini, L.; Amici, A.; Mazzola, F.; Ruggieri, S.; Conforti, L.; Janeckova, L.; Coleman, M.P.; Magni, G. Simultaneous single-sample determination of NMNAT isozyme activities in mouse tissues (2012), PLoS ONE, 7, e53271.
Organisms: Mus musculus
Protein: Nmnat2 (Q5HZI3), Nmnat3 (Q99JR6), Nmnat1 (Q9EPA7) (Nmnat2 (Q5HZI3): isoform NMNAT2; Nmnat3 (Q99JR6): isoform NMNAT3; Nmnat1 (Q9EPA7): isoform NMNAT1)
Substrates and products: ATP + nicotinamide ribonucleotide <=> diphosphate + NAD+; ATP + nicotinic acid mononucleotide <=> diphosphate + deamido-NAD+; GTP + nicotinamide ribonucleotide -> ?; ITP + nicotinamide ribonucleotide -> ?
Metals and ions: Co2+ (isoform NMNAT3 is predominantly activated by Co2+ ions (5 mM)); Mg2+ (isoform NMNAT2 is predominantly activated by Mg2+ ions (0.5 mM)); Zn2+ (isoform NMNAT1 is predominantly activated by Zn2+ ions (0.05 mM))
KM: 0.0252 mM for nicotinamide ribonucleotide (isoform NMNAT1, in 30 mM HEPES/KOH, pH 7.5, at 37°C); 0.0335 mM for ATP (isoform NMNAT1, in 30 mM HEPES/KOH, pH 7.5, at 37°C); 0.0385 mM for nicotinamide ribonucleotide (isoform NMNAT2, in 30 mM HEPES/KOH, pH 7.5, at 37°C); 0.039 mM for ATP (isoform NMNAT3, in 30 mM HEPES/KOH, pH 7.5, at 37°C); 0.082 mM for ATP (isoform NMNAT2, in 30 mM HEPES/KOH, pH 7.5, at 37°C); 0.1176 mM for nicotinamide ribonucleotide (isoform NMNAT3, in 30 mM HEPES/KOH, pH 7.5, at 37°C)
kcat: 0.74 s-1 for ATP (isoform NMNAT3, in 30 mM HEPES/KOH, pH 7.5, at 37°C); 0.75 s-1 for nicotinamide ribonucleotide (isoform NMNAT3, in 30 mM HEPES/KOH, pH 7.5, at 37°C); 2.33 s-1 for ATP (isoform NMNAT2, in 30 mM HEPES/KOH, pH 7.5, at 37°C); 2.87 s-1 for nicotinamide ribonucleotide (isoform NMNAT2, in 30 mM HEPES/KOH, pH 7.5, at 37°C); 15 s-1 for ATP (isoform NMNAT1, in 30 mM HEPES/KOH, pH 7.5, at 37°C); 15.5 s-1 for nicotinamide ribonucleotide (isoform NMNAT1, in 30 mM HEPES/KOH, pH 7.5, at 37°C)
kcat/KM: 10 mM-1 s-1 for nicotinamide ribonucleotide (isoform NMNAT3, in 30 mM HEPES/KOH, pH 7.5, at 37°C); 20 mM-1 s-1 for ATP (isoform NMNAT3, in 30 mM HEPES/KOH, pH 7.5, at 37°C); 30 mM-1 s-1 for ATP (isoform NMNAT2, in 30 mM HEPES/KOH, pH 7.5, at 37°C); 70 mM-1 s-1 for nicotinamide ribonucleotide (isoform NMNAT2, in 30 mM HEPES/KOH, pH 7.5, at 37°C); 450 mM-1 s-1 for ATP (isoform NMNAT1, in 30 mM HEPES/KOH, pH 7.5, at 37°C); 610 mM-1 s-1 for nicotinamide ribonucleotide (isoform NMNAT1, in 30 mM HEPES/KOH, pH 7.5, at 37°C)
Source tissue: brain; liver
Storage: -20°C, at pH 7.5 in buffer containing both glycerol and TCEP, 6 months, about 20% loss of activity; -20°C, at pH 7.5 in buffer containing both glycerol and TCEP, 6 months, about 55% loss of activity; -20°C, at pH 7.5 in buffer containing both glycerol and TCEP, 6 months, about 60% loss of activity; 4°C, at pH 7.5 in buffer containing both glycerol and TCEP, 6 months, about 55% loss of activity; 4°C, at pH 7.5 in buffer containing both glycerol and TCEP, 6 months, about 60% loss of activity; 4°C, at pH 7.5 in buffer containing both glycerol and TCEP, 6 months, about 90% loss of activity
Cloning: expressed in Escherichia coli BL21(DE3) cells
Purification: Ni-NTA affinity chromatography; Talon affinity column chromatography
Names used: nicotinamide mononucleotide adenylyltransferase; NMNAT1 (isoform); NMNAT2 (isoform); NMNAT3 (isoform)

D'Angelo, I.; Raffaelli, N.; Dabusti, V.; Lorenzi, T.; Magni, G.; Rizzi, M. Structure of nicotinamide mononucleotide adenylyltransferase: a key enzyme in NAD(+) biosynthesis (2000), Structure, 8, 993-1004.
Organisms: Methanocaldococcus jannaschii, Methanocaldococcus jannaschii DSM 2661
Protein: MJ0541 (Q57961) [Methanocaldococcus jannaschii, Methanocaldococcus jannaschii DSM 2661]
Natural substrates and products: ATP + nicotinamide ribonucleotide -> diphosphate + NAD+ (the enzyme plays a key role in NAD+ biosynthesis) [Methanocaldococcus jannaschii, Methanocaldococcus jannaschii DSM 2661]
Function: physiological function (the enzyme plays a key role in NAD+ biosynthesis) [Methanocaldococcus jannaschii]
Subunits: hexamer [Methanocaldococcus jannaschii]
Crystal structure: crystals of the enzyme in complex with ATP are grown using the hanging-drop vapor-diffusion method. The structure in complex with ATP has been solved by X-ray crystallography at 2.0 A resolution, using a combination of single isomorphous replacement and density modification techniques. The structure reveals a hexamer with 32 point group symmetry composed of alpha/beta topology subunits [Methanocaldococcus jannaschii]
Application: medicine (given its vital role in cell life, the enzyme represents a possible target for the development of new antibacterial agents) [Methanocaldococcus jannaschii]
Names used: NMN AT [Methanocaldococcus jannaschii]

Pfoh, R.; Pai, E.F.; Saridakis, V. Nicotinamide mononucleotide adenylyltransferase displays alternate binding modes for nicotinamide nucleotides (2015), Acta Crystallogr. Sect. D, 71, 2032-2039.
Organisms: Methanothermobacter thermautotrophicus, Methanothermobacter thermautotrophicus ATCC 29096
Protein: MTH_150 (O26253) (gene MTH_150) [Methanothermobacter thermautotrophicus, Methanothermobacter thermautotrophicus ATCC 29096]
Natural substrates and products: ATP + nicotinamide ribonucleotide <=> diphosphate + NAD+ [Methanothermobacter thermautotrophicus, Methanothermobacter thermautotrophicus ATCC 29096]; bifunctional enzyme, that also shows nicotinate-nucleotide adenylyltransferase activity, EC 2.7.7.18. The enzyme reversibly catalyzes two closely related reactions: the biosyntheses of NAD+ and its nicotinic acid analogue (NaAD+) from their respective mononucleotide precursors and ATP [Methanothermobacter thermautotrophicus, Methanothermobacter thermautotrophicus ATCC 29096]
Substrates and products: the wild-type enzyme traps a molecule of NADP+ in the active site. This NADP+ molecule is bound in a conformation different from that displayed by NAD+ in the enzyme complex. Binding structure of wild-type and mutant enzymes with NAD+ and NADP+, detailed overview [Methanothermobacter thermautotrophicus, Methanothermobacter thermautotrophicus ATCC 29096]
Metals and ions: Mg2+ (required) [Methanothermobacter thermautotrophicus]
Function: metabolism (nicotinamide mononucleotide adenylyltransferase (NMNAT) catalyzes the biosynthesis of NAD+ and NaAD+) [Methanothermobacter thermautotrophicus]; residues Arg11 and Arg136 are implicated in binding the phosphate groups of the ATP substrate. Residue Arg47 does not interact with either NMN or ATP substrates directly, but is deemed to play a role in binding as it is proximal to Arg11 and Arg136, plasticity of the active site [Methanothermobacter thermautotrophicus]
Variants: R11K (site-directed mutagenesis, like the wild-type enzyme, the enzyme mutant traps a molecule of NADP+ in the active site. This NADP+ molecule is bound in a conformation different from that displayed by NAD+ in the native enzyme complex, the mutant shows similar activity and kinetics compared to the wild-type enzyme) [Methanothermobacter thermautotrophicus]; R136K (site-directed mutagenesis, like the wild-type enzyme, the enzyme mutant traps a molecule of NADP+ in the active site. This NADP+ molecule is bound in a conformation different from that displayed by NAD+ in the native enzyme complex, the mutant shows similar activity and kinetics compared to the wild-type enzyme) [Methanothermobacter thermautotrophicus]; R47E (site-directed mutagenesis, like the wild-type enzyme, the enzyme mutant traps a molecule of NADP+ in the active site. This NADP+ molecule is bound in a conformation different from that displayed by NAD+ in the native enzyme complex) [Methanothermobacter thermautotrophicus]; R47K (site-directed mutagenesis, like the wild-type enzyme, the enzyme mutant traps a molecule of NADP+ in the active site. This NADP+ molecule is bound in a conformation different from that displayed by NAD+ in the native enzyme complex) [Methanothermobacter thermautotrophicus]
pH optimum: 7.5 (assay at) [Methanothermobacter thermautotrophicus]
Temperature optimum: 65 °C (assay at) [Methanothermobacter thermautotrophicus]
Crystal structure: purified detagged recombinant wild-type and mutant enzymes, hanging drop vapour diffusion, method screening, mixing of 0.002 ml of 10 mg/ml protein in 10 mM HEPES, pH 7.5, 0.5 M NaCl, and 5 mM ligand NAD+ or NADP+, with 0.002 ml of reservoir solution containing 1.5-1.6 M ammonium sulfate, 5% glycerol, 100 mM Tris, pH 8.0, and equilibration against 0.5 ml of reservoir solution, 20°C, 48-72 h, X-ray diffraction structure determination and analysis at 1.9-2.3 A resolution, molecular replacement [Methanothermobacter thermautotrophicus]
Cloning: gene MTH_150, recombinant overexpression of N-terminally His6-tagged wild-type and mutant enzymes in Escherichia coli strain BL21 Gold (DE3) [Methanothermobacter thermautotrophicus]
Purification: recombinant His6-tagged wild-type and mutant enzymes from Escherichia coli strain BL21 Gold (DE3) by anion exchange and nickel affinity chromatography, tag cleavage by thrombin, dialysis, and ultrafiltration [Methanothermobacter thermautotrophicus]
Names used: nicotinamide mononucleotide adenylyltransferase [Methanothermobacter thermautotrophicus]; NMNAT [Methanothermobacter thermautotrophicus]

Forero-Baena, N.; Sanchez-Lancheros, D.; Buitrago, J.; Bustos, V.; Ramirez-Hernandez, M. Identification of a nicotinamide/nicotinate mononucleotide adenylyltransferase in Giardia lamblia (GlNMNAT) (2015), Biochim. Open, 1, 61-69.
Organisms: Giardia intestinalis
Protein: GL50803_0092618 (A8BIC5) (WB clone C6, genes glnmnat-a and glnmnat-b)
Natural substrates and products: ATP + nicotinamide ribonucleotide -> diphosphate + NAD+; bifunctional enzyme, that also shows nicotinate-nucleotide adenylyltransferase activity, EC 2.7.7.18
Metals and ions: Mg2+ (required)
KM: Michaelis-Menten kinetics are observed for NMN and ATP, but saturation is not accomplished with NAMN, implying low affinity yet detectable activity with this substrate. Double-reciprocal plots show no cooperativity for this enzyme; 1.48-1.52 mM for ATP (pH 7.5, 26°C, recombinant isozyme GlNMNAT-A); 2.53-2.72 mM for nicotinamide ribonucleotide (pH 7.5, 26°C, recombinant isozyme GlNMNAT-A)
kcat: 2.41-2.44 s-1 for ATP (pH 7.5, 26°C, recombinant isozyme GlNMNAT-A); 2.97-3.04 s-1 for nicotinamide ribonucleotide (pH 7.5, 26°C, recombinant isozyme GlNMNAT-A)
Function: metabolism (the enzyme is essentially involved in the NAD biosynthesis via two different pathways, overview)
Subunits: x * 25400, about, isozyme GlNMNAT-A, sequence calculation, x * 28100, about, isozyme GlNMNAT-B, sequence calculation; GlNMNAT tertiary structure model with a Rossmann-type fold, overview
Molecular weight: 25400 Da; 28100 Da
pH optimum: 7.5 (assay at)
Temperature optimum: 26 °C (assay at)
Cloning: genes glnmnat-a and glnmnat-b, encoded on chromosome 3 and 5, respectively, DNA and amino acid sequence determination and analysis, phylogenetic analysis of GlNMNAT isoenzymes, sequence comparisons to human isozymes, recombinant expression of His-tagged glnmnat-a gene product in Escherichia coli strain BL21
Purification: recombinant His-tagged enzyme from Escherichia coli strain BL21 by nickel affinity chromatography
Names used: GlNMNAT; nicotinamide/nicotinate mononucleotide adenylyltransferase; NMNAT

Kusumanchi, P.; Zhang, Y.; Jani, M.B.; Jayaram, N.H.; Khan, R.A.; Tang, Y.; Antony, A.C.; Jayaram, H.N. Nicotinamide mononucleotide adenylyltransferase2 overexpression enhances colorectal cancer cell-kill by Tiazofurin (2013), Cancer Gene Ther., 20, 403-412.
Organisms: Homo sapiens
Protein: NMNAT2 (Q9BZQ4) (gene NMNAT2)
Natural substrates and products: ATP + nicotinamide ribonucleotide <=> diphosphate + NAD+; ATP + tiazofurin -> diphosphate + thiazole-4-carboxamide adenine dinucleotide (tiazofurin is a pro-drug that is metabolized by cytosolic nicotinamide mononucleotide adenylyltransferase2); bifunctional enzyme, that also shows nicotinate-nucleotide adenylyltransferase activity, EC 2.7.7.18
Function: malfunction (colorectal cancer cells, that exhibit low levels of NMNAT2 and are refractory to tiazofurin, can be rendered sensitive to Tiazofurin by overexpressing NMNAT2); physiological function (tiazofurin is a pro-drug that is metabolized by cytosolic nicotinamide mononucleotide adenylyltransferase2 (NMNAT2) to thiazole-4-carboxamide adenine dinucleotide, a potent inhibitor of inosine 5'-monophosphate dehydrogenase required for cellular guanylate synthesis. Resistance of colorectal cancer cell-kill to Tiazofurin can be overcome by sequentially overexpressing hNMNAT2 and then facilitating the uptake of Tiazofurin by folate-tethered nanoparticles, which enter cells via folate receptors)
Localisation: cytoplasm
Source tissue: Caco-2 cell; colorectal cancer cell (exhibits low levels of NMNAT2); HT-29 cell
Cloning: gene NMNAT2, transfection of hNMNAT2 results in a six- and threefold cytoplasmic overexpression in Caco-2 and HT-29 cell lines, respectively, correlating with Tiazofurin-induced enhanced cell killing
Names used: nicotinamide mononucleotide adenylyltransferase2; NMNAT2

Pan, L.Z.; Ahn, D.G.; Sharif, T.; Clements, D.; Gujar, S.A.; Lee, P.W. The NAD+ synthesizing enzyme nicotinamide mononucleotide adenylyltransferase 2 (NMNAT-2) is a p53 downstream target (2014), Cell Cycle, 13, 1041-1048.
Organisms: Homo sapiens
Protein: NMNAT2 (Q9BZQ4) (gene NMNAT2)
Function: malfunction (knockdown of NMNAT-2 significantly reduces cellular NAD+ levels and protects cells from p53-dependent cell death upon DNA damage. p53 knockdown abolishes NMNAT-2 expression upon actinomycin D treatment. In NMNAT-2-knockdown cells, actinomycin D treatment does not result in enhanced immunoreactivity); metabolism (gene expression of NAD+ synthesizing enzymes in the NAD+ salvage pathways can be modulated by p53); physiological function (the enzyme is a target for the tumor suppressor p53, a major player in cancer signaling pathways, that is an important regulator of cellular metabolism. Determination of an important functional role of NMNAT-2 in p53-mediated signaling. Enzyme NMNAT-2 plays an important role in p53-mediated cell death upon DNA damage)
Expression: up-regulated (NMNAT-2 expression is induced upon DNA damage in a p53-dependent manner. Two putative p53 binding sites are identified within the human NMNAT-2 gene, and both are functional in a p53-dependent manner, overview. DNA damage agents, actinomycin D and doxorubicin, and Nutlin-3a, a p53 stabilizer that disrupts interaction of p53 with its negative regulator MDM2, in a time-dependent manner in control but not in p53-knockdown U2-OS cells)
Localisation: Golgi apparatus
Source tissue: colon cancer cell; H-1299 cell; HCT-116 cell; non-small cell lung cancer cell; U2-OS cell
Variants: H1299 human non-small lung cancer cell line, which lacks expression of endogenous p53 due to homozygous partial deletion of the p53 gene, is used to construct a stable cell line expressing wild-type p53 under the control of doxycycline. mRNA levels of NAD+ synthetic enzymes, including NAMPT, NMNAT1, NMNAT2, and NMNAT3, are compared in the presence or absence of p53 by semi-quantitative PCR: only the NMNAT2 mRNA level is significantly elevated by ectopic p53 expression. Although genes NMNAT1 and NMNAT3 are also induced, their expression levels are significantly lower than those of NMNAT?2
Cloning: gene NMNAT2, semi-quantitative and real-time PCR enzyme expression analysis
Names used: nicotinamide mononucleotide adenylyltransferase 2; NMNAT-2

Mao, X.R.; Kaufman, D.M.; Crowder, C.M. Nicotinamide mononucleotide adenylyltransferase promotes hypoxic survival by activating the mitochondrial unfolded protein response (2016), Cell Death Dis., 7, e2113.
Organisms: Mus musculus
Protein: Nmnat1 (Q9EPA7) (gene Nmnat1)
Function: malfunction (gain-of-function mutations in the mouse nicotinamide mononucleotide adenylyltransferase type 1, Nmnat1, produce two remarkable phenotypes: protection against traumatic axonal degeneration and reduced hypoxic brain injury, the mechanism involves the mitochondrial unfolded protein response (mitoUPR) factor, penotype, overview)
Source tissue: brain; hippocampus; neuron
Cloning: gene Nmnat1, recombinant expression of mouse Nmnat1 non-nuclear-localized gain-of-function mutant gene (m-nonN-Nmnat1) in Caenorhabditis elegans. The transgenic enzyme provides protection from both hypoxia-induced animal death and taxol-induced axonal pathology and significantly lengthens the nematode's lifespan. Loss of function in two genes, haf-1 and dve-1, encoding mitochondrial unfolded protein response (mitoUPR) factors are identified as suppressors. M-nonN-Nmnat1 induces a transcriptional reporter of the mitoUPR gene hsp-6 and provides protection from the mitochondrial proteostasis toxin ethidium bromide. M-nonN-Nmnat1 is also protective against axonal degeneration in Caenorhabditis elegans induced by the chemotherapy drug taxol. Taxol markedly reduces basal expression of a mitoUPR reporter, the expression is restored by m-nonN-Nmnat1
Names used: m-nonN-Nmnat1; nicotinamide mononucleotide adenylyltransferase; nicotinamide mononucleotide adenylyltransferase type 1; nicotinamide/nicotinic acid mononucleotide adenylyltransferase 1 (UniProt); NMNAT1; non-nuclear-localized-Nmnat1

Song, T.; Yang, L.; Kabra, N.; Chen, L.; Koomen, J.; Haura, E.B.; Chen, J. The NAD+ synthesis enzyme nicotinamide mononucleotide adenylyltransferase (NMNAT1) regulates ribosomal RNA transcription (2013), J. Biol. Chem., 288, 20908-20917.
Organisms: Homo sapiens
Protein: NMNAT1 (Q9HAN9) (gene Nmnat1)
Natural substrates and products: isozyme NMNAT1 directly interacts with nucleolar protein nucleomethylin, NML
Function: malfunction (the chromosomal region encoding the nuclear NAD+ synthesis enzyme NMNAT1 is frequently deleted in human cancer, which may contribute to tumor development. Knockdown of NMNAT1 enhances rRNA transcription and promotes cell death after nutrient deprivation. Heterozygous deletion of NMNAT1 in lung tumor cell lines correlates with low expression level and increased sensitivity to DNA damage. NMNAT1 knockdown stimulates p53 acetylation level before and after DNA damage with doxorubicin); metabolism (NMNAT1 catalyzes NAD+ synthesis in the last step of a salvage synthesis pathway that recycles nicotinamide (NAM) back to NAD+. NMNAT1 deletion in tumors may contribute to transformation by increasing rRNA synthesis, but may also increase sensitivity to nutrient stress and DNA damage); physiological function (nicotinamide mononucleotide adenylyltransferase (NMNAT1) regulates ribosomal RNA transcription and plays a role in preventing cell death after damage. It interacts with the nucleolar repressor protein nucleomethylin. Isozyme NMNAT1 participates in the regulation of rRNA biosynthesis, possibly by producing a local supply of NAD+. And NMNAT1 may be regulated by recruitment into complexes that consume NAD+. The enzyme is recruited into a ternary complex containing the NAD+-dependent deacetylase SirT1. NMNAT1 expression stimulates the deacetylase function of SirT1 to deacetylate p53. Nucleolar protein nucleomethylin, NML, promotes interaction between SirT1 and NMNAT1, and NMNAT1 is recruited to the nucleolar transcriptional repressor complex eNoSC by NML)
Expression: up-regulated (NMNAT1 expression is induced by DNA damage)
Localisation: nucleus
Source tissue: A-427 cell (low NMNAT1 expression level); A-549 cell (low NMNAT1 expression level); H-1299 cell (high NMNAT1 expression level); H-1299 cell (low NMNAT1 expression level); H-1355 cell (high NMNAT1 expression level); H-1648 cell (high NMNAT1 expression level); H-1703 cell (high NMNAT1 expression level); H-1944 cell (low NMNAT1 expression level); H-2110 cell (medium NMNAT1 expression level); H-2172 cell (high NMNAT1 expression level); H-2228 cell (high NMNAT1 expression level); H-292 cell (low NMNAT1 expression level); H-358 cell (medium NMNAT1 expression level); H-441 cell (high NMNAT1 expression level); H-460 cell (low NMNAT1 expression level); H-820 cell (high NMNAT1 expression level); HCC-1171 cell (medium NMNAT1 expression level); HCC-2279 cell (medium NMNAT1 expression level); HCC-4006 cell (low NMNAT1 expression level); lung cancer cell (NMNAT1 expression level is significantly reduced in a subset of lung tumor cell lines); isozyme NMNAT1 expression is down-regulated in a subset of human tumors, quantitative PCR expression analysis in 28 cell lines, overview; PC-9 cell (low NMNAT1 expression level)
Variants: isozyme NMNAT1 knockdown by expression of NMNAT1 specific siRNA. NMNAT1 knockdown promotes glucose starvation-induced cell death
Cloning: gene NMNAT1, recombinant expression in H-1299 and U2-O2 cells, recombinant co-expression of His6-tagged NMNAT1 and GST-tagged NML in Escherichia coli, co-expression of FLAG-tagged nucleomethylin and Myc-tagged NMNAT1 in H-1299 cells
Purification: co-purification of recombinant His6-tagged NMNAT1 and GST-tagged NML from Escherichia coli, His6-NMNAT1 is pulled down by beads loaded with GST-NML, but not by GST suggesting that the two proteins interact directly
Names used: nicotinamide mononucleotide adenylyltransferase; NMNAT1

Kato, M.; Lin, S.J. YCL047C/POF1 is a novel nicotinamide mononucleotide adenylyltransferase (NMNAT) in Saccharomyces cerevisiae (2014), J. Biol. Chem., 289, 15577-15587.
Organisms: Saccharomyces cerevisiae, Saccharomyces cerevisiae BY4742
Protein: POF1 (P25576) (gene Pof1 or YCL047C) [Saccharomyces cerevisiae, Saccharomyces cerevisiae BY4742]
Natural substrates and products: ATP + nicotinamide ribonucleotide -> diphosphate + NAD+ [Saccharomyces cerevisiae, Saccharomyces cerevisiae BY4742]; the amino acid sequence of Pof1 indicates that it is a putative nicotinamide mononucleotide adenylyltransferase (NMNAT). Unlike other yeast NMNATs, Pof1 exhibits NMN-specific adenylyltransferase activity [Saccharomyces cerevisiae, Saccharomyces cerevisiae BY4742]
Metals and ions: Mg2+ (required) [Saccharomyces cerevisiae]
KM: 2.26 mM for nicotinamide ribonucleotide (pH 10.0, 30°C, recombinant enzyme) [Saccharomyces cerevisiae]
kcat: 35.33 s-1 for nicotinamide ribonucleotide (pH 10.0, 30°C, recombinant enzyme) [Saccharomyces cerevisiae]
Function: malfunction (deletion of POF1 significantly lowers NAD+ levels and decreases the efficiency of nicotinamide riboside utilization, resistance to oxidative stress, and nicotinamide riboside-induced life span extension) [Saccharomyces cerevisiae]
Expression: up-regulated (expression of POF1 is slightly induced in the late log phase) [Saccharomyces cerevisiae]
Variants: construction of a haploid single gene deletion mutant, cells lacking the ORF YCL047C/POF1 display strong cross-feeding activity [Saccharomyces cerevisiae]
pH optimum: 10 (assay at) [Saccharomyces cerevisiae]
Temperature optimum: 30 °C (assay at) [Saccharomyces cerevisiae]
Cloning: gene Pof1 or YCL047C, DNA and amino acid sequence determination and analysis, sequence comparisons, construction of the POF1-URA3 episomal plasmid (pRS316-POF1) derived from pADH1-POF1, which is constructed in the integrative pPP81 (LEU2) vector, recombinant expression of His-tagged enzyme from plasmid pET28-POF1 in Escherichia coli strain Rosetta (DE3), quantitative PCR expression analysis [Saccharomyces cerevisiae]
Names used: mononucleotide adenylyltransferase [Saccharomyces cerevisiae]; NMNAT [Saccharomyces cerevisiae]; Pof1 [Saccharomyces cerevisiae]

Nino, C.H.; Forero-Baena, N.; Contreras, L.E.; Sanchez-Lancheros, D.; Figarella, K.; Ramirez, M.H. Identification of the nicotinamide mononucleotide adenylyltransferase of Trypanosoma cruzi (2015), Mem. Inst. Oswaldo Cruz, 110, 890-897.
Organisms: Trypanosoma cruzi, Trypanosoma cruzi CL Brener
Protein: Tc00.1047053507047.170 (Q4DPR9) (gene TcCLB.507047.170 or Tc00.1047053507047.170) [Trypanosoma cruzi, Trypanosoma cruzi CL Brener]
Natural substrates and products: ATP + nicotinamide ribonucleotide -> diphosphate + NAD+ [Trypanosoma cruzi, Trypanosoma cruzi CL Brener]; bifunctional enzyme, that also shows nicotinate-nucleotide adenylyltransferase activity, EC 2.7.7.18 [Trypanosoma cruzi, Trypanosoma cruzi CL Brener]
Substrates and products: the enzyme shows activity for both NAMN and NMN, substrates used by NMNAT in the presence of ATP to form NAD+ and NAAD, respectively [Trypanosoma cruzi, Trypanosoma cruzi CL Brener]
Metals and ions: Mg2+ (required) [Trypanosoma cruzi]
Function: metabolism (NAD+ biosynthesis is performed by de novo and salvage pathways, which converge on the step that is catalysed by the enzyme nicotinamide mononucleotide adenylyltransferase, NMNAT) [Trypanosoma cruzi]
Subunits: enzyme TcNMNAT secondary structure prediction and tertiary structure model, overview [Trypanosoma cruzi]
pH optimum: 7.4 (assay at) [Trypanosoma cruzi]
Temperature optimum: 37 °C (assay at) [Trypanosoma cruzi]
Cloning: gene TcCLB.507047.170 or Tc00.1047053507047.170, DNA and amino acid sequence determination and analysis from genomic DNA, recombinant expression of N-terminally His6-tagged enzyme in Escherichia coli strain BL21(DE3) [Trypanosoma cruzi]
Purification: recombinant N-terminally His6-tagged enzyme from Escherichia coli strain BL21(DE3) by nickel affinity chromatography [Trypanosoma cruzi]
Names used: nicotinamide mononucleotide adenylyltransferase [Trypanosoma cruzi]; NMNAT [Trypanosoma cruzi]; Tc00.1047053507047.170 [Trypanosoma cruzi]

Liang, J.; Wang, P.; Wei, J.; Bao, C.; Han, D. Nicotinamide mononucleotide adenylyltransferase 1 protects neural cells against ischemic injury in primary cultured neuronal cells and mouse brain with ischemic stroke through AMP-activated protein kinase activation (2015), Neurochem. Res., 40, 1102-1110.
Organisms: Mus musculus
Protein: Nmnat1 (Q9EPA7) (gene Nmnat1)
Natural substrates and products: ATP + nicotinamide ribonucleotide -> diphosphate + NAD+
Function: malfunction (NMNAT1 overexpression reduces cell death and apoptosis both in vitro and in vivo. NMNAT1 knockdown exacerbates cell death and apoptosis. NMNAT1 overexpression regulates neuron survival via AMPK activation, as NMNAT1 overexpression enhances AMPKactivity in OGD-treated cortical neurons, and AMPK inhibitor blocks LV-NMNAT1-induced neuroprotection in OGD-treated cortical neurons); physiological function (isozyme nicotinamide mononucleotide adenylyltransferase 1 protects neural cells against ischemic injury in primary cultured neuronal cells and mouse brain with ischemic stroke through AMP-activated protein kinase activation. NMNAT1 overexpression reduces brain infarction size and improves behavioral outcomes in mice with ischemic stroke. Role and mechanism of NMNAT1 in the regulation of neural ischemic injuries by using cultured cortical neurons with oxygen-glucose deprivation of ischemic injury in vitro and mouse transient middle cerebral artery occlusion (MCAO) model of stroke in vivo, overview)
Source tissue: brain cortex; neuron; neuronal cell line; primary cell line
Variants: NMNAT1 overexpression reduces brain infarction size and improves behavioral outcomes in mice with ischemic stroke
Application: medicine (NMNAT1 is a potential therapeutic target for stroke)
Names used: nicotinamide mononucleotide adenylyltransferase 1; NMNAT1

Contreras, L.E.; Neme, R.; Ramirez, M.H. Identification and functional evaluation of Leishmania braziliensis nicotinamide mononucleotide adenylyltransferase (2015), Protein Expr. Purif., 115, 26-33.
Organisms: Leishmania braziliensis
Protein: LBRM_17_1470 (A4H990) (gene LBRM_17_1470 or lbnmnat)
Natural substrates and products: ATP + nicotinamide ribonucleotide -> diphosphate + NAD+
Metals and ions: Mg2+ (required, best divalent cation); Mn2+ (42% of the activity with Mg2+); no activity with Ag+, Ca2+, or Cu2+; Ni2+ (87% of the activity with Mg2+); Zn2+ (9% of the activity with Mg2+)
KM: 0.13 mM for ATP (pH 7.4, 37°C, recombinant enzyme, kinetics following Hanes-Woolf method); 0.15 mM for ATP (pH 7.4, 37°C, recombinant enzyme, kinetics following Eadie-Hofstee method); 0.189 mM for ATP (pH 7.4, 37°C, recombinant enzyme, kinetics following Lineweaver-Burk method); 0.755 mM for nicotinamide ribonucleotide (pH 7.4, 37°C, recombinant enzyme, kinetics following Hanes-Woolf method); 0.926 mM for nicotinamide ribonucleotide (pH 7.4, 37°C, recombinant enzyme, kinetics following Eadie-Hofstee method); 0.985 mM for nicotinamide ribonucleotide (pH 7.4, 37°C, recombinant enzyme, kinetics following Lineweaver-Burk method)
kcat: 0.718 s-1 for nicotinamide ribonucleotide (pH 7.4, 37°C, recombinant enzyme, kinetics following Hanes-Woolf method); 0.73 s-1 for nicotinamide ribonucleotide (pH 7.4, 37°C, recombinant enzyme, kinetics following Eadie-Hofstee method); 0.76 s-1 for nicotinamide ribonucleotide (pH 7.4, 37°C, recombinant enzyme, kinetics following Lineweaver-Burk method); 0.969 s-1 for ATP (pH 7.4, 37°C, recombinant enzyme, kinetics following Hanes-Woolf method); 0.984 s-1 for ATP (pH 7.4, 37°C, recombinant enzyme, kinetics following Eadie-Hofstee method); 1.174 s-1 for ATP (pH 7.4, 37°C, recombinant enzyme, kinetics following Lineweaver-Burk method)
kcat/KM: 0.771 mM-1 s-1 for nicotinamide ribonucleotide (pH 7.4, 37°C, recombinant enzyme, kinetics following Lineweaver-Burk method); 0.789 mM-1 s-1 for nicotinamide ribonucleotide (pH 7.4, 37°C, recombinant enzyme, kinetics following Eadie-Hofstee method); 0.951 mM-1 s-1 for nicotinamide ribonucleotide (pH 7.4, 37°C, recombinant enzyme, kinetics following Hanes-Woolf method); 6.218 mM-1 s-1 for ATP (pH 7.4, 37°C, recombinant enzyme, kinetics following Lineweaver-Burk method); 6.549 mM-1 s-1 for ATP (pH 7.4, 37°C, recombinant enzyme, kinetics following Eadie-Hofstee method); 7.481 mM-1 s-1 for ATP (pH 7.4, 37°C, recombinant enzyme, kinetics following Hanes-Woolf method)
Specific activity: 28.22 µmol/min/mg (purified recombinant His-tagged enzyme, pH 7.4, 37°C)
Function: structural homology modeling using human NMNAT3, PDB ID 1NUP, B chain, as a template, overview; physiological function (nicotinamide mononucleotide adenylyltransferase catalyzes the central step in nicotinamide adenine dinucleotide (NAD+) biosynthesis, making it essential for survival)
Source tissue: promastigote
pH optimum: 7.4 (assay at)
Temperature optimum: 37 °C (assay at)
Cloning: gene LBRM_17_1470 or lbnmnat, DNA and amino acid sequence determination and analysis, sequence comparisons, primary structure analysis reveals a Leishmania-specific amino-terminal insertion in NMNAT. The deletion of this insertion is negatively correlates with in vitro enzymatic activity. Recombinant expression of His6-tagged enzyme in Escherichia coli strain BL21(DE3)
Purification: recombinant His6-tagged enzyme from Escherichia coli strain BL21(DE3) by nickel affinity chromatography and gel filtration
Application: pharmacology (the amino-terminal insertion of Leishmania NMNATs as a promising pharmacological target for the development of specific control strategies)
Names used: nicotinamide mononucleotide adenylyltransferase; NMNAT

Sakuraba, H.; Kanai, K.; Goda, S.; Kawarabayasi, Y.; Ohshima, T. A nicotinamide mononucleotide adenylyltransferase with unique adenylyl group donor specificity from a hyperthermophilic archaeon, Pyrococcus horikoshii OT-3 (2003), J. Mol. Catal. B, 23, 273-279 .
Organisms: Pyrococcus horikoshii, Pyrococcus horikoshii OT-3
Substrates and products: ADP + nicotinamide ribonucleotide -> NAD+ + phosphate (at 70°C, ATP is a prominent donor. At 90°C the activity with ADP is 17.5% of the activity with ATP as substrate) [Pyrococcus horikoshii, Pyrococcus horikoshii OT-3]; AMP + nicotinamide ribonucleotide -> NAD+ (at 70°C, ATP is a prominent donor. At 90°C the activity with ADP is 50.6% of the activity with ATP as substrate) [Pyrococcus horikoshii, Pyrococcus horikoshii OT-3]; ATP + nicotinamide ribonucleotide -> diphosphate + NAD+ (at 70°C, ATP is a prominent donor. However, above 80°C, a relatively small, but significant, NMNAT activity is detected when ATP was replaced by ADP or AMP in the reaction mixture) [Pyrococcus horikoshii, Pyrococcus horikoshii OT-3]; the following substrates are inert: GDP, CDP, UDP, IDP, GTP, CTP, ITP, IMP, CMP, TTP, and UTP [Pyrococcus horikoshii, Pyrococcus horikoshii OT-3]
Metals and ions: Co2+ (10 mM, the enzyme requires divalent cations for the activity. MgCl2 is the most effective additive. can replace Mg2+ with 51% of the activity compared to 10 mM Mg2+) [Pyrococcus horikoshii]; Cu2+ (10 mM, the enzyme requires divalent cations for the activity. MgCl2 is the most effective additive. can replace Mg2+ with 28% of the activity compared to 10 mM Mg2+) [Pyrococcus horikoshii]; Mg2+ (10 mM, the enzyme requires divalent cations for the activity. MgCl2 is the most effective additive. It can be replaced by CoCl2, ZnCl2, CuCl2, and MnCl2 to some extent) [Pyrococcus horikoshii]; Mn2+ (10 mM, the enzyme requires divalent cations for the activity. MgCl2 is the most effective additive. can replace Mg2+ with 8% of the activity compared to 10 mM Mg2+) [Pyrococcus horikoshii]; Zn2+ (10 mM, the enzyme requires divalent cations for the activity. MgCl2 is the most effective additive. can replace Mg2+ with 30% of the activity compared to 10 mM Mg2+) [Pyrococcus horikoshii]
KM: 0.056 mM for ATP (pH 7.0, 70°C) [Pyrococcus horikoshii]; 0.061 mM for nicotinamide ribonucleotide (pH 7.0, 70°C) [Pyrococcus horikoshii]
Subunits: 3 * or 4 * 21391, calculated from sequence [Pyrococcus horikoshii]
Molecular weight: 77000 Da (gel filtration) [Pyrococcus horikoshii]
pH optimum: 7 (assay at) [Pyrococcus horikoshii]
Temperature optimum: 70 °C (assay at) [Pyrococcus horikoshii]
pH stability: 5.5-8.5 (70°C, 30 min, stable) [Pyrococcus horikoshii]
Thermal stability: 80 °C (30 min, stable) [Pyrococcus horikoshii]; 90 °C (the enzyme loses 20% and 40% of its activity after 30 and 60 min incubation) [Pyrococcus horikoshii]; 100 °C (100 min, complete inactivation) [Pyrococcus horikoshii]
Cloning: overexpressed in Escherichia coli BL21(DE3) [Pyrococcus horikoshii]
Names used: NMN adenylyltransferase [Pyrococcus horikoshii]; NMNAT [Pyrococcus horikoshii]